wax esters biosynthesis II (MetaCyc pathway; reactions matched in BKMS-react)

1. hexadecanal + CoA + NAD+ = hexadecanoyl-CoA + NADH + H+
   enzyme:  (EC 1.2.1); hexadecanal dehydrogenase (acylating) (EC 1.2.1.42)
   note: natural substrates, generic
   ids: KEGG R01277; MetaCyc 1.2.1.42-RXN,RXN-13273; BRENDA BR29402
2. ATP + a long-chain fatty acid + CoA = AMP + diphosphate + a long-chain fatty acyl-CoA
   enzyme: 4-coumarate-CoA ligase (EC 6.2.1.12) [Arabidopsis thaliana 4CL1, 4CL2, 4CL3, 4CL4, 4CLL1, 4CLL2, 4CLL3, 4CLL6, 4CLL8]; long-chain-fatty-acid-CoA ligase (EC 6.2.1.3) [Homo sapiens ACSBG1, ACSBG2, ACSL1, ACSL3, ACSL4, ACSL5, ACSL6, SLC27A1, SLC27A2, SLC27A3, SLC27A4, SLC27A5; Mus musculus Acsbg1, Acsbg2, Acsl1, Acsl3, Acsl4, Acsl5, Acsl6, Slc27a1, Slc27a2, Slc27a3, Slc27a4, Slc27a5; Saccharomyces cerevisiae S288C FAA1, FAA2, FAA3, FAA4; Escherichia coli K-12 fadD; Arabidopsis thaliana LACS1, LACS2, LACS3, LACS4, LACS5, LACS6, LACS7, LACS8, LACS9; Bacillus subtilis subsp. subtilis str. 168 lcfA, lcfB]; phenylacetate-CoA ligase (EC 6.2.1.30) [Escherichia coli K-12 paaK]; OPC-8:CoA ligase (EC 6.2.1.B3); firefly luciferase (EC 1.13.12.7)
   note: general reaction; natural substrates
   ids: KEGG R00390,R01280; MetaCyc RXN-16380,RXN-7904,RXN-9623; SABIO-RK 10953,1496; BRENDA BR82,BS287
3. long-chain fatty acyl-CoA + long-chain fatty alcohol = coenzyme A + long-chain alcohol--long-chain acyl wax ester
   enzyme: long-chain-alcohol O-fatty-acyltransferase (EC 2.3.1.75) [Homo sapiens AWAT1, AWAT2; Mus musculus Awat1, Awat2; Arabidopsis thaliana AT1, AT2, AT3, AT4, AT5, AT6, AT7, At1g34520, At1g34500, At1g34490, At5g51420, WSD10]
   note: natural substrates, generic
   ids: MetaCyc 2.3.1.75-RXN
4. long-chain fatty aldehyde + NADH + H+ = long-chain fatty alcohol + NAD+
   enzyme:  (EC 1.2.1)
   note: natural substrates
   ids: MetaCyc RXN-13293
Gene names in square brackets are Swiss-Prot proteins with that EC number.